Antibiotic biosynthesis in Streptomyces nogalater

Class: Antibiotic biosynthesis

Member: Deoxynogalonate monooxygenase, gene snoaB, UniProt O54259, EC 1.13.12.22
  deoxynogalonate + O2 = nogalonate + H2O + H(+) [RHEA:45056] PMID:19255477, PMID:20052967
  Function: Involved in the biosynthesis of the anthracycline (aromatic polyketide) antibiotic nogalamycin (PubMed:8668120, PubMed:8760909). Catalyzes the oxygenation of 12-deoxy-nogalonic acid at position 12 to yield nogalonic acid (PubMed:19255477, PubMed:20052967).
  Evidence for the pathway: curator inference (PMID:8760909)
Member: Nogalonic acid methyl ester cyclase, gene snoaL, UniProt Q9RN59, EC 5.5.1.26
  methyl nogalonate => nogalaviketone [RHEA:44356] PMID:10639368, PMID:15071504
  Function: Involved in the biosynthesis of the aromatic polyketide antibiotic nogalamycin. Catalyzes the formation of nogalaviketone from nogalonic acid methyl ester (NAME), the last ring-closure step in the biosynthesis of nogalamycin.
  Evidence for the pathway: experimental (PMID:10639368)
